Organism: Saccharomyces cerevisiae S288C
Source: CYC2008 curated catalogue

Subunits:
MBP1
SWI6

Method: Co-purification
References: PMID 8372350

Complex: MBF complex